Complex: Apaf1 homo-oligomer complex
Species: Mus musculus
Database: CORUM
Description: Oligomer
Functions: regulation of programmed cell death
Purification: molecular sieving
Reference: PMID 15907471

Subunits (1):
- Apaf1 (apoptotic peptidase activating factor 1): Apoptotic protease-activating factor 1
